Organism: Pediococcus pentosaceus ATCC 25745
Source: RegPrecise 3
Regulator type: RNA regulatory element
Size: 1 genes in 1 operons
Method: comparative genomics reconstruction; positions are relative to the first gene's start codon

Regulated operons:
- serS. Element: AATAGAGAAATTAAA... at -236 (score 55.2). Genes: serS (PEPE_1436): Seryl-tRNA synthetase (EC 6.1.1.11).

Regulon: T-box(Ser) regulon
Biological process: Amino acid metabolism
Effector: Ser-tRNA
Regulator family: RF00230
Regulog: T-box(Ser) - Lactobacillaceae
